oxidative ethanol degradation I

Organism: Mus musculus
Source: MouseCyc (gene list; steps from MetaCyc)

Steps:
1. ethanol + NAD+ <=> acetaldehyde + NADH + H+ (EC 1.1.1.1; ALCOHOL-DEHYDROG-RXN)
2. acetaldehyde + H2O + NAD+ => acetate + NADH + 2 H+ (EC 1.2.1.3; RXN66-3)
3. coenzyme A + acetate + ATP <=> acetyl-CoA + diphosphate + AMP (EC 6.2.1.1; ACETATE--COA-LIGASE-RXN)

Genes (12): Adh7, Adh5, Adh4, Adh1, Aldh2, Aldh7a1, Aldh1b1, Aldh5, Aldh1a7, Acss2, Acss1, Acss3

Identifier: PWY66-21
Pathway class: Ethanol Degradation
Expected taxonomic range: Eukaryota; Bacteria; Archaea
Key reactions: alcohol dehydrogenase
References: PMID 12456329, 3519419, 12870777, 12901271, 12065293, 11420176

Summary (from the reference record of this pathway):
This ethanol degradation pathway begins with conversion of ethanol to acetaldehyde by cytosolic alcohol dehydrogenase. The resulting acetaldehyde passes into the mitochondrial compartment where it is converted to acetate (by mitochondrial aldehyde dehydrogenase). Should acetate be activated to acetyl-CoA within the liver, it would not be oxidized by the Krebs cycle because of the prevailing high ratio of NADH + H / NAD+ within the liver mitochondrial matrix. Consequently, acetate leaves the mitochondrial compartment and the hepatocyte to be metabolised by extra-hepatic tissues [Salway04]. Extrahepatic tissues take up acetate where it is converted to acetyl-CoA [PMID 11420176].

Four distinct human ethanol degradation pathways have been described - three oxidative pathways and one nonoxidative pathway. All oxidative pathways mediate the oxidation of ethanol to acetaldehye which is then oxidized to acetate for subsequent extra-hepatic activation to acetyl-CoA [PMID 11420176]. Oxidative pathways are differentiated based on the enzyme/mechanism by which ethanol is oxidized to acetaldehyde. The present pathway utilizes cytoplasmic alcohol dehydrogenase with the other two oxidative pathways utilizing endoplasmic reticulum Microsomal Ethanol Oxidizing System (MEOS) (oxidative ethanol degradation III) and peroxisomal catalase (ethanol degradation IV), respectively. MEOS is also known as Cytochrome P450 2E1. The nonoxidative pathway is less well characterized but produces fatty acid ethyl esters (FAEEs) as primary end products [PMID 12456329].

Oxidative and nonoxidative pathways have been demonstrated in a range of tissues including gastric, pancreatic, hepatic and lung. Inhibition of oxidative ethanol degradation pathways raises both hepatic and pancreatic FAEE levels demonstrating that oxidative and nonoxidative pathways are alternative metabolically linked pathways. Pancreatic ethanol metabolism occurs predominantly by the nonoxidative pathway but oxidative routes to acetaldehyde have also been demonstrated in the pancreas - the cytochrome P450 2E1 and alcohol dehydrogenase pathways [PMID 12870777].

Ethanol metabolism occurs predominantly in the liver and the resulting oxidative metabolite acetaldehyde is thought to play a role in alcohol induced liver injury. Additionally, there is now solid evidence that FAEEs also play a role in alcoholic pancreatitis [PMID 12065293]. Blood and organ levels of FAEEs are raised by ethanol consumption with the highest concentration observed in the pancreas. FAEE generation from ethanol is greater in the pancreas than in any other organ suggesting that the pancreatic pathway contributes to raised blood and organ FAEE levels [PMID 12065293].

Under conditions of acute ethanol consumption, the majority of ethanol is degraded by the hepatic oxidative pathways predominantly the alcohol dehydrogenase mediated pathway. However, under conditions of chronic ethanol consumption, hepatic MEOS activity and nonoxidative pathways are induced and quantitatively make a greater contribution to ethanol catabolism. The stimulatory effect of ethanol on Cytochrome P450 2E1 levels results in increased oxygen consumption, production of excess free radicals and increased metabolism of ethanol, vitamin A and testosterone - the chronic effects of which contribute to depletion of antioxidative activity. Antioxidative deficiency (glutathione, vitamin E, phosphatidylcholine) and excess free radicals are believed to subsequently contribute to the progression of alcoholic liver disease [PMID 12901271].

Polymorphic loci for genes encoding enzymes of ethanol degradation pathways have been identified and resulting variant isoenzymes characterized and found to exhibit distinct kinetic properties. Indeed, genetically determined differences in ethanol metabolism may, in part, account for the variability of individual susceptibility to the physical complications of alcohol abuse [PMID 3519419].
